Possible Homo sapiens genes, matched automatically to the figure's text: E2F1, CCND1, GC, RSPO2, CTNNB1, LGR4, CYP19A1
Possible Mus musculus genes, matched automatically to the figure's text: E2f1, Ccnd1, Gc, Rspo2, Ctnnb1, Lgr4, Cyp19a1

Caption: The hypomethylation of CGI2 in RSPO2 promoter facilitated the occupancy of E2F1 and enhanced the transcription of RSPO2, which further promoted the proliferation and E2 secretion of GCs, inhibited the apoptosis of GCs and ultimately ameliorated the development of follicles and pubertal initiation through Wnt signaling pathway.
Paper: DNA methylation mediated RSPO2 to promote follicular development in mammals. Xiaofeng Zhou, et al. Cell Death Dis. 2021 Jul;12(7):653. PMC8236063, F8
Pathway figure: Mechanistic scheme of DNA-methylation-mediated RSPO2 regulating GCs proliferation, apoptosis and E2 secretion
